ZDB-PUB-180824-10 trmu Drer
GO-CAM causal activity model. Organism: Danio rerio.

Activities:
1. activity of trmu [mutant phenotype: PMID 30137487]
   is causally upstream of or within step 2 (mitochondrial tRNA thio-modification) [mutant phenotype: PMID 30137487]

2. mitochondrial tRNA thio-modification
   occurs in: mitochondrion [PMID 30137487]

Gene products: trmu